MNXR196553: reaction in the MetaNetX namespace

Reaction: NAD(P) + myxol + H2O = NAD(P)H + plectaniaxanthin + O2
Not balanced or not checked.
Compounds:
- NAD(P) (MNXM137; metacycM:NAD-P-OR-NOP), C21H25N7O14P2*, charge -1, SMILES [*]O[C@@H]1[C@H](O)[C@@H](COP(=O)([O-])OP(=O)([O-])OC[C@H]2O[C@@H]([N+]3=CC=CC(C(N)=O)=C3)[C@H](O)[C@@H]2O)O[C@H]1N1C=NC2=C(N)N=CN=C21
- myxol (MNXM736627; metacycM:CPD-11449), C40H56O3, charge 0, SMILES CC1=C(/C=C/C(C)=C/C=C/C(C)=C/C=C/C=C(C)/C=C/C=C(C)/C=C/C=C(C)/C=C/C(O)C(C)(C)O)C(C)(C)C[C@H](O)C1
- H2O (WATER; mnx:WATER), H2O, charge 0, SMILES [H]O[H]
- NAD(P)H (MNXM162231; metacycM:NADH-P-OR-NOP), C21H26N7O14P2*, charge -2, SMILES [*]O[C@@H]1[C@H](O)[C@@H](COP(=O)([O-])OP(=O)([O-])OC[C@H]2O[C@@H](N3C=CCC(C(N)=O)=C3)[C@H](O)[C@@H]2O)O[C@H]1N1C=NC2=C1N=CN=C2N
- plectaniaxanthin (MNXM165076; metacycM:CPD-11448), C40H56O2, charge 0, SMILES CC1=C(/C=C/C(C)=C/C=C/C(C)=C/C=C/C=C(C)/C=C/C=C(C)/C=C/C=C(C)/C=C/C(O)C(C)(C)O)C(C)(C)CCC1
- O2 (MNXM735438; chebi:15379), O2, charge 0, SMILES O=O

The same reaction in each source database:
- ModelSEED rxn45765: O2 + H+ + plectaniaxanthin + NADH-P-OR-NOP = H2O + Myxol + NAD-P-OR-NOP
